# NKX2-3 (NK2 homeobox 3)

Organism: Homo sapiens
Source: TRRUST v2
Content: regulatory links found by sentence-based text mining and checked by hand

Targets, direction not stated (1):
- EGR1 (early growth response 1): PMID 21968973
